EC 2.4.1.133: xylosylprotein 4-beta-galactosyltransferase (BRENDA) (part 1 of 3)
Reaction: UDP-alpha-D-galactose + O-beta-D-xylosyl-[protein] = UDP + 4-beta-D-galactosyl-O-beta-D-xylosyl-[protein]
Class: Transferases > Glycosyltransferases > Hexosyltransferases
Synonyms: B4GALT7, beta-1,4 galactosyltransferase I, beta-1,4 galactosyltransferase V, beta-1,4-galactosyltransferase, beta-1,4-galactosyltransferase 7, beta-1,4-galactosyltransferase I, beta-1,4-galactosyltransferase-I, beta-1,4-galactosyltransferase-T7, beta-1,4-GalT, beta-1,4-GalT 7, beta-1,4-GalT I, beta-1,4-GalT V, beta-1,4-GalT-I, beta1,4-galactosyltransferase 7, beta1,4-galactosyltransferase I, beta1,4-galactosyltransferase VII, beta1,4-galactosyltransferase-7, beta1,4-GalT, beta1,4-GalT-I, beta1,4-GalT7, beta4-galactosyltransferase 7, beta4Gal-T7, beta4galactosyltransferase I, beta4GalT-7, beta4GalT7, dbeta4GalTI, galactosyltransferase I, galactosyltransferase, uridine diphosphogalactose-xylose, GalT I, GalT-I, hbeta4GalT7, proteoglycan UDP-galactose:beta-xylose beta 1,4-galactosyltransferase I, SQV-3, UDP-D-galactose:D-xylose galactosyltransferase, UDP-D-galactose:xylose galactosyltransferase, UDP-galactose:O-beta-D-xylosylprotein 4-beta-D-galactosyltransferase, UDPgalactose:O-beta-D-xylosylprotein 4-beta-D-galactosyltransferase, xylosylprotein 4-beta-galactosyltransferase, xylosylprotein beta1,4-galactosyltransferase
KEGG pathways: Glycosaminoglycan biosynthesis - chondroitin sulfate / dermatan sulfate; Glycosaminoglycan biosynthesis - heparan sulfate / heparin
MetaCyc pathways: glycosaminoglycan-protein linkage region biosynthesis
BRENDA pathways: sulfated glycosaminoglycan metabolism

Schwartz, N.B.; Rodén, L. Biosynthesis of chondroitin sulfate. Solubilization of chondroitin sulfate glycosyltransferases and partial purification of uridine diphosphate-D-galactose:D-xylose galactosyltrans (1975), J. Biol. Chem., 250, 5200-5207.
Organisms: Gallus gallus
Natural substrates and products: UDPgalactose + O-beta-D-xylosylprotein -> UDP + 4-beta-D-galactosyl-O-beta-D-xylosylprotein (involved in chondroitin sulfate biosynthesis)
Substrates and products: UDP-alpha-D-galactose + D-xylose -> UDP + 4-O-beta-D-galactosyl-beta-D-xylose
Metals and ions: Mn2+ (requirement, 15 mM)
KM: 0.05 mM for UDPgalactose (pH 6.5, 30°C)
Localisation: membrane
Source tissue: cartilage (epiphyses from embryonic femurs and tibiae)
Temperature optimum: 37 °C (assay at)
Storage: -17°C, concentrated enzyme preparation of 1 mg/ml, at least 6 months
Purification: solubilized and partially purified, affinity chromatography

Schawrtz, N. Biosynthesis of chondroitin sulfate. Role of phospholipids in the activity of UDP-D-galactose: D-xylose galactosyltransferase (1976), J. Biol. Chem., 251, 285-291.
Organisms: Gallus gallus
Natural substrates and products: UDPgalactose + O-beta-D-xylosylprotein -> UDP + 4-beta-D-galactosyl-O-beta-D-xylosylprotein (involved in chondroitin sulfate biosynthesis)
Substrates and products: UDP-alpha-D-galactose + D-xylose -> UDP + 4-O-beta-D-galactosyl-beta-D-xylose; UDPgalactose + xylosylserine -> UDP + beta-D-galactosyl-1,4-beta-D-xylosylserine
Metals and ions: Mn2+ (requirement, 15 mM)
Localisation: membrane
Source tissue: cartilage (epiphyses from embryonic femurs and tibiae)
Temperature optimum: 37 °C (assay at)
Stability: dialysis against detergent-free buffer, +/- 0.25 M KCl inactivates, dialysis against 1% Nonidet P-40 and 0.25 M KCl restores activity, even after a period of 18 h in the absence of detergent; Nonidet P-40 stabilizes solubilized enzyme
Purification: solubilized and partially purified, affinity chromatography

Schwartz, N.B.; Rodén, L.; Dorfman, A. Biosynthesis of chondroitin sulfate: interaction between xylosyltransferase and galactosyltransferase (1974), Biochem. Biophys. Res. Commun., 56, 717-724.
Organisms: Gallus gallus
Natural substrates and products: UDPgalactose + O-beta-D-xylosylprotein -> UDP + 4-beta-D-galactosyl-O-beta-D-xylosylprotein (involved in chondroitin sulfate biosynthesis)
Substrates and products: UDP-alpha-D-galactose + D-xylose -> UDP + 4-O-beta-D-galactosyl-beta-D-xylose
Localisation: membrane
Source tissue: cartilage
pH optimum: 6.5 (assay at)
Temperature optimum: 37 °C (assay at)
Purification: solubilized and partially purified, affinity chromatography

Gunasekaran, K.; Ma, B.; Ramakrishnan, B.; Qasba, P.K.; Nussinov, R. Interdependence of backbone flexibility, residue conservation, and enzyme function: a case study on beta1,4-galactosyltransferase-I (2003), Biochemistry, 42, 3674-3687.
Organisms: Bos taurus
Protein: B4GALT1 (P08037)
Cloning: expression in Escherichia coli

Parker, G.J.; Handley, C.J.; Robinson, H.C. An assay for galactosyltransferase-I activity in articular cartilage (1995), Anal. Biochem., 226, 154-160.
Organisms: Bos taurus, Gallus gallus
Inhibitors (-): cycloheximide (first order kinetics) [Bos taurus]
Source tissue: cartilage (epiphyses from embryonic femurs and tibiae) [Gallus gallus]; cartilage (articular cartilage) [Bos taurus]
Molecular weight: 55000 Da (gel filtration) [Bos taurus]
Stability: repeated freezing and thawing, collagenase treatment and sonication result in a significant loss of activity [Bos taurus]

Vadaie, N.; Hulinsky, R.S.; Jarvis, D.L. Identification and characterization of a Drosophila melanogaster ortholog of human beta1,4-galactosyltransferase VII (2002), Glycobiology, 12, 589-597.
Organisms: Drosophila melanogaster
Protein: S2 cells
Substrates and products: UDPgalactose + p-nitrophenyl beta-D-xylopyranoside -> UDP + beta-D-galactopyranosyl-1,4-xylopyranosyl-1-O-nitrophenol; UDPgalactose + p-nitrophenyl beta-D-xylose -> UDP + beta-D-galactosyl-1,4-beta-D-xylosyl-1-O-nitrophenol; UDPgalactose + p-nitrophenyl N-acetyl-beta-D-glucosaminide -> UDP + beta-D-galactosyl-1,4-N-acetyl-beta-D-glucosaminide-1-O-nitrophenol
Metals and ions: Co2+ (slightly activation); Mg2+ (very slightly activation); Mn2+ (optimal concentration: 20 mM); Ni2+ (very slightly activation)
KM: 0.05 mM for UDPgalactose (37°C); 1.2 mM for p-nitrophenyl beta-D-xylose (37°C)
Localisation: Golgi apparatus
pH optimum: 6.5
Cloning: expression in Spodoptera frugiperda Sf9 cells

Higuchi, T.; Tamura, S.; Takagaki, K.; Nakamura, T.; Morikawa, A.; Tanaka, K.; Tanaka, A.; Saito, Y.; Endo, M. A method for determination of galactosyltransferase I activity synthesizing the proteoglycan linkage region (1994), J. Biochem. Biophys. Methods, 29, 135-142.
Organisms: Homo sapiens
Substrates and products: UDPgalactose + 4-methylumbelliferyl-beta-D-xyloside -> UDP + beta-D-galactosyl-1,4-beta-D-xylosyl-1-O-(4-methylumbelliferone) (assay method for measuring the galactosyltransferase I activity with D-galactal as inhibitor for endogenous beta-galactosidase)
Source tissue: skin fibroblast

Ujita, M.; McAuliffe, J.; Hindsgaul, O.; Sasaki, K.; Fukuda, M.N.; Fukuda, M. Poly-N-acetyllactosamine synthesis in branched N-glycans is controlled by complemental branch specificity of i-extension enzyme and beta1,4-galactosyltransferase I (1999), J. Biol. Chem., 274, 16717-16726.
Organisms: Mus musculus
Substrates and products: UDPgalactose + beta-galactosyl-1,4-N-acetyl-beta-D-glucosaminyl-1,6-(N-acetyl-beta-D-glucosaminyl-1,2)-alpha-D-mannosyl-1,6-beta-D-mannosyl-octyl -> UDP + beta-D-galactosyl-1,4-beta-galactosyl-1,4-N-acetyl-beta-D-glucosaminyl-1,6-(N-acetyl-beta-D-glucosaminyl-1,2)-alpha-D-mannosyl-1,6-beta-D-mannosyl-octyl; UDPgalactose + N-acetyl-beta-D-glucosaminyl-1,2-alpha-D-mannosyl-1,6-beta-D-mannosyl-octyl -> UDP + beta-D-galactosyl-1,4-N-acetyl-beta-D-glucosaminyl-1,2-alpha-D-mannosyl-1,6-beta-D-mannosyl-octyl; UDPgalactose + N-acetyl-beta-D-glucosaminyl-1,6-(beta-galactosyl-1,4-N-acetyl-beta-D-glucosaminyl-1,2)-alpha-D-mannosyl-1,6-beta-D-mannosyl-octyl -> UDP + beta-D-galactosyl-1,4-N-acetyl-beta-D-glucosaminyl-1,6-(beta-galactosyl-1,4-N-acetyl-beta-D-glucosaminyl-1,2)-alpha-D-mannosyl-1,6-beta-D-mannosyl-octyl; UDPgalactose + N-acetyl-beta-D-glucosaminyl-1,6-(N-acetyl-beta-D-glucosaminyl-1,2)-alpha-D-mannosyl-1,6-beta-D-mannosyl-octyl -> UDP + beta-D-galactosyl-1,4-N-acetyl-beta-D-glucosaminyl-1,6-(N-acetyl-beta-D-glucosaminyl-1,2)-alpha-D-mannosyl-1,6-beta-D-mannosyl-octyl; UDPgalactose + N-acetyl-beta-D-glucosaminyl-1,6-alpha-D-mannosyl-1,6-beta-D-mannosyl-octyl -> UDP + beta-D-galactosyl-1,4-N-acetyl-beta-D-glucosaminyl-1,6-alpha-D-mannosyl-1,6-beta-D-mannosyl-octyl
KM: 0.33 mM for N-acetyl-beta-D-glucosaminyl-1,6-(N-acetyl-beta-D-glucosaminyl-1,2)-alpha-D-mannosyl-1,6-beta-D-mannosyl-octyl (pH 7, 37°C); 0.88 mM for N-acetyl-beta-D-glucosaminyl-1,6-alpha-D-mannosyl-1,6-beta-D-mannosyl-octyl (pH 7, 37°C); 0.91 mM for N-acetyl-beta-D-glucosaminyl-1,2-alpha-D-mannosyl-1,6-beta-D-mannosyl-octyl (pH 7, 37°C); 1.41 mM for beta-galactosyl-1,4-N-acetyl-beta-D-glucosaminyl-1,6-(N-acetyl-beta-D-glucosaminyl-1,2)-alpha-D-mannosyl-1,6-beta-D-mannosyl-octyl (pH 7, 37°C); 2.29 mM for N-acetyl-beta-D-glucosaminyl-1,6-(beta-galactosyl-1,4-N-acetyl-beta-D-glucosaminyl-1,2)-alpha-D-mannosyl-1,6-beta-D-mannosyl-octyl (pH 7, 37°C)
Cloning: expression in Cos-1 cells

Higuchi, T.; Tamura, S.; Tanaka, K.; Takagaki, K.; Saito, Y.; Endo, M. Effects of ATP on regulation of galactosyltransferase-I activity responsible for synthesis of the linkage region between the core protein and glycosaminoglycan chains of proteoglycans (2001), Biochem. Cell Biol., 79, 159-164.
Organisms: Homo sapiens
Substrates and products: UDPgalactose + 4-methylumbelliferyl-beta-D-xyloside -> UDP + beta-D-galactosyl-1,4-beta-D-xylosyl-1-O-(4-methylumbelliferone)
Activators (+): ATP (results suggest that a protein kinase in the 100000 x g supernatant activates galactosyltransferase I)
KM: 0.33 mM for 4-methylumbelliferyl-beta-D-xyloside (pH 5.5, 37°C after preincubation with ATP); 0.34 mM for UDPgalactose (pH 5.5, 37°C after preincubation with ATP); 0.41 mM for UDPgalactose (pH 5.5, 37°C before preincubation with ATP); 0.5 mM for 4-methylumbelliferyl-beta-D-xyloside (pH 5.5, 37°C before preincubation with ATP)
Source tissue: skin fibroblast

Okajima, T.; Yoshida, K.; Kondo, T.; Furukawa, K. Human homolog of Caenorhabditis elegans sqv-3 gene is galactosyltransferase I involved in the biosynthesis of the glucosaminoglycan-protein linkage region of proteoglycans (1999), J. Biol. Chem., 274, 22915-22918.
Organisms: Homo sapiens
Substrates and products: UDPgalactose + p-nitrophenyl beta-D-xylopyranoside -> UDP + beta-D-galactopyranosyl-1,4-xylopyranosyl-1-O-nitrophenol
Cloning: transient expression in mouse fibroblast L cells and chinese hamster ovary K-1 cells

Charron, M.; Shaper, N.L.; Rajput, B.; Shaper, J.H. A novel 14-base-pair regulatory element is essential for in vivo expression of murine beta4-galactosyltransferase-I in late pachytene spermatocytes and round spermatids (1999), Mol. Cell. Biol., 19, 5823-5832.
Organisms: Mus musculus
Natural substrates and products: UDPgalactose + N-acetyl-beta-D-glucosamine -> UDP + beta-D-galactosyl-1,4-N-acetyl-beta-D-glucosamine
Substrates and products: UDPgalactose + N-acetyl-beta-D-glucosamine -> UDP + beta-D-galactosyl-1,4-N-acetyl-beta-D-glucosamine (product: or poly-beta4-N-acetyllactosamine structures in glycoconjugates)
Specific activity: 240 µmol/min/mg (transgenic line: beta4GalT[-1270/-619]LacZ-930); 400 µmol/min/mg (transgenic line: beta4GalT[-1085/-628]LacZ-641 and beta4GalT[-756/-743]LacZ-377); 600 µmol/min/mg (nontransgenic); 650 µmol/min/mg (transgenic line: beta4GalT[-1270/-619]LacZ-915 and beta4GalT[-1085/-474]LacZ-310); 700 µmol/min/mg (transgenic line: beta4GalT[-1085/-628]LacZ-642); 800 µmol/min/mg (transgenic line: beta4GalT[-1085/-628]LacZ-648); 1400 µmol/min/mg (transgenic line: beta4GalT[-756/-743]LacZ-2226); 2400 µmol/min/mg (transgenic line: beta4GalT[-756/-743]LacZ-378); 2600 µmol/min/mg (transgenic line: beta4GalT[-756/-743]LacZ-2211); 3300 µmol/min/mg (transgenic line: beta4GalT[-756/-743]LacZ-380); 4000 µmol/min/mg (transgenic line: beta4GalT[-756/-743]LacZ-374); 4200 µmol/min/mg (transgenic line: beta4GalT[-756/-743]LacZ-369); 5500 µmol/min/mg (transgenic line: beta4GalT[-793/-707]LacZ-330); 6700 µmol/min/mg (transgenic line: beta4GalT[-793/-707]LacZ-349); 43000 µmol/min/mg (transgenic line: beta4GalT[-1085/-628]LacZ-42); 45000 µmol/min/mg (transgenic line: beta4GalT[-1085/-474]LacZ-328); 47000 µmol/min/mg (transgenic line: beta4GalT[-1270/-619]LacZ-923); 49000 µmol/min/mg (transgenic line: beta4GalT[-1270/-474]LacZ-140); 50000 µmol/min/mg (transgenic line: beta4GalT[-1085/-474]LacZ-330 and beta4GalT[-1085/-474]LacZ-346); 53000 µmol/min/mg (transgenic line: beta4GalT[-1085/-628]LacZ-58); 56000 µmol/min/mg (transgenic line: beta4GalT[-793/-707]LacZ-320); 68000 µmol/min/mg (transgenic line: beta4GalT[-793/-707]LacZ-337); 161000 µmol/min/mg (transgenic line: beta4GalT[-793/-707]LacZ-339)
Localisation: Golgi trans-face (type II membrane-bound protein)
Source tissue: brain; heart; intestine; kidney; liver; lung; muscle (sceletal); spermatid (round spermatid); spermatocyte (pachytene spermatocyte); spleen; testis
Post-translational modification: glycoprotein
Cloning: expression in transgenic mice

Shi, X.; Amindari, S.; Paruchuru, K.; Skalla, D.; Burkin, H.; Shur, B.D.; Miller, D.J. Cell surface beta1,4-galactosyltransferase-I activates G protein-dependent exocytotic signaling (2001), Development, 128, 645-654.
Organisms: Mus musculus
Cloning: expression in Xenopus laevis oocytes

Zhou, D.; Malissard, M.; Berger, E.G.; Hennet, T. Secretion and purification of recombinant beta1-4 galactosyltransferase from insect cells using pFmel-protA, a novel transposition-based baculovirus transfer vector (2000), Arch. Biochem. Biophys., 374, 3-7.
Organisms: Homo sapiens
Specific activity: 1.9 µmol/min/mg (the protA-tagged beta4GalT)
Cloning: expression in Spodoptera frugiperda SF9 cells as prot-A-beta4-GalT fusion protein

Bencurova, M.; Rendic, D.; Fabini, G.; Kopecky, E.M.; Altmann, F.; Wilson, I.B.H. Expression of eukaryotic glycosyltransferases in the yeast Pichia pastoris (2003), Biochimie, 85, 413-422.
Organisms: Caenorhabditis elegans, Drosophila melanogaster
Cloning: expression in Pichia pastoris [Drosophila melanogaster, Caenorhabditis elegans]
Names used: beta1,4-galactosyltransferase VII [Drosophila melanogaster, Caenorhabditis elegans]; SQV-3 [Drosophila melanogaster, Caenorhabditis elegans]

Takemae, H.; Ueda, R.; Okubo, R.; Nakato, H.; Izumi, S.; Saigo, K.; Nishihara, S. Proteoglycan UDP-galactose:beta-xylose beta 1,4-galactosyltransferase I is essential for viability in Drosophila melanogaster (2003), J. Biol. Chem., 278, 15571-15578.
Organisms: Drosophila melanogaster
Natural substrates and products: UDPgalactose + O-beta-D-xylosylprotein -> UDP + 4-beta-D-galactosyl-O-beta-D-xylosylprotein (the enzyme transfers a galactose to the beta-xylose residue in proteolycan. The enzyme is essential for viability)
Substrates and products: UDP-galactose + O-beta-D-xylosylprotein -> UDP + 4-beta-D-galactosyl-O-beta-D-xylosylprotein (the enzyme transfers a galactose to the beta-xylose residue in proteolycan)
Names used: dbeta4GalTI; proteoglycan UDP-galactose:beta-xylose beta 1,4-galactosyltransferase I

Gulberti, S.; Lattard, V.; Fondeur, M.; Jacquinet, J.C.; Mulliert, G.; Netter, P.; Magdalou, J.; Ouzzine, M.; Fournel-Gigleux, S. Phosphorylation and sulfation of oligosaccharide substrates critically influence the activity of human beta1,4-galactosyltransferase 7 (GalT-I) and beta1,3-glucuronosyltransferase I (GlcAT-I) involved in the biosynthesis of the glycosaminoglycan-protein linkage region of proteoglycans (2005), J. Biol. Chem., 280, 1417-1425.
Organisms: Homo sapiens
Substrates and products: UDP-galactose + O-beta-D-xylosylprotein -> UDP + 4-beta-D-galactosyl-O-beta-D-xylosylprotein (the enzyme is unable to catalyze the transfer of galactose from UDP-galactose onto xylose when this residue is phosphorylated at the C-2 position)
Source tissue: placenta
Names used: beta1,4-galactosyltransferase 7; GalT-I

Goette, M.; Kresse, H. Defective glycosaminoglycan substitution of decorin in a patient with progeroid syndrome is a direct consequence of two point mutations in the galactosyltransferase I (beta4GalT-7) gene (2005), Biochem. Genet., 43, 65-77.
Organisms: Homo sapiens
Natural substrates and products: UDP-galactose + O-beta-D-xylosylprotein -> UDP + 4-beta-D-galactosyl-O-beta-D-xylosylprotein (in a progeroid patient carrying two point mutations in beta4galactosyltransferase I (ß4GalT-7) only 50% of the decorin core protein molecules are substituted with glycosaminoglycan chains. Tthe ß4GalT-7 mutations directly affect the molecular phenotype of decorin observed in a patient with the progeroid form of Ehlers-Danlos syndrome, which may be a major mechanistic cause for the skin and wound healing defects observed in this patient)
Variants: decorin is less efficiently substituted with glycosaminoglycan chains upon expression of beta4GalT-7(186D) compared to beta4GalT-7-expressing cells. Cells expressing beta4GalT-7206P do not synthesize the proteoglycan form of decorin
Cloning: expression in galactosyltransferase-deficient CHO618 cells
Names used: beta4galactosyltransferase I; beta4GalT-7

Seidler, D.G.; Faiyaz-Ul-Haque, M.; Hansen, U.; Yip, G.W.; Zaidi, S.H.; Teebi, A.S.; Kiesel, L.; Goette, M. Defective glycosylation of decorin and biglycan, altered collagen structure, and abnormal phenotype of the skin fibroblasts of an Ehlers-Danlos syndrome patient carrying the novel Arg270Cys substitution in galactosyltransferase I (beta4GalT-7) (2006), J. Mol. Med., 84, 583-594.
Organisms: Homo sapiens
Substrates and products: UDP-galactose + p-nitrophenyl-beta-D-xyloside -> UDP + Galbeta(1-4)Xylbeta-p-nitrophenyl
Source tissue: skin fibroblast
Variants: R270C (compared to control fibroblasts, galactosyltransferase activity in beta4GalT-7Arg270Cys cells is approximately three times reduced over a temperature range of 25-41°C. The reduced beta4GalT-7 activity results in abnormal extracellular matrix structure due to altered decorin and biglycan glycosylation and defective collagen)
Names used: beta4GalT-7; galactosyltransferase I

Bakker, H.; Rouwendal, G.J.; Karnoup, A.S.; Florack, D.E.; Stoopen, G.M.; Helsper, J.P.; van Ree, R.; van Die, I.; Bosch, D. An antibody produced in tobacco expressing a hybrid beta-1,4-galactosyltransferase is essentially devoid of plant carbohydrate epitopes (2006), Proc. Natl. Acad. Sci. USA, 103, 7577-7582.
Organisms: Homo sapiens
Protein: B4GALT1 (P15291)
Cloning: expression of a hybrid enzyme (called xylGalT), consisting of the N-terminal domain of Arabidopsis thaliana xylosyltransferase and the catalytic domain of human beta-1,4-galactosyltransferase I (GalT) in tobacco causes a sharp reduction of N-glycans with potentially immunogenic corebound xylose (Xyl) and fucose (Fuc) residues
Names used: beta-1,4-galactosyltransferase I

Goette, M.; Spillmann, D.; Yip, G.W.; Versteeg, E.; Echtermeyer, F.G.; van Kuppevelt, T.H.; Kiesel, L. Changes in heparan sulfate are associated with delayed wound repair, altered cell migration, adhesion and contractility in the galactosyltransferase I (beta4GalT-7) deficient form of Ehlers-Danlos syndrome (2008), Hum. Mol. Genet., 17, 996-1009.
Organisms: Homo sapiens
Source tissue: skin fibroblast from an Ehlers-Danlos syndrome patient carrying the C808T mutation in the beta4GalT-7 gene, and skin fibroblasts from a healthy age-matched donor. The reduction in galactosyltransferase activity caused by the R270C substitution in beta4GalT-7 leads to a reduction in the sulfation degree of heparan sulfate. The structural alterations, which were particularly prominent for cell-associated heparan sulfate, are paralleled by significantly delayed wound closure in vitro, increased adhesion to fibronectin, a reduced capability to form actin stress fibers, filopodia and collagen gel-contracting forces
Names used: beta4-galactosyltransferase 7; beta4GalT-7

Daligault, F.; Rahuel-Clermont, S.; Gulberti, S.; Cung, M.T.; Branlant, G.; Netter, P.; Magdalou, J.; Lattard, V. Thermodynamic insights into the structural basis governing the donor substrate recognition by human beta1,4-galactosyltransferase 7 (2009), Biochem. J., 418, 605-614.
Organisms: Homo sapiens
Protein: B4GALT7 (Q9UBV7)
Natural substrates and products: UDP-galactose + O-beta-D-xylosylprotein -> UDP + 4-beta-D-galactosyl-O-beta-D-xylosylprotein
Substrates and products: enzyme is able to transfer glucose, xylose and, to a lesser extent glucuronic acid and N-acetylglucosamine, to acceptor sugars, whereas UDP-mannose and UDP-N-acetyl galactosamine are not substrates; UDP-glucose + 4-methylumbelliferyl-beta-D-xylopyranoside -> ?; UDP-glucuronic acid + 4-methylumbelliferyl-beta-D-xylopyranoside -> ?; UDP-N-acetyl glucosamine + 4-methylumbelliferyl-beta-D-xylopyranoside -> ?; UDP-xylose + 4-methylumbelliferyl-beta-D-xylopyranoside -> ?
Metals and ions: Mn2+ (enzyme catalyses the Mn2+-dependent transfer of galactose from UDP-galactose the non-reducing end of the xylose residue of the common tetrasaccharide linker region of glycosaminoglycans)
Inhibitors (-): CDP; TDP; UDP; UDP-mannose; UDP-N-acetylgalactosamine; UTP
Ki: for CDP (Ki value is above 9 mM, UDP-galactose 0.1-16 mM, 0-10 mM CDP); for UDP-N-acetyl galactosamine (Ki value is above 9 mM, UDP-galactose 0.1-16 mM, 0-10 mM UDP-N-acetyl galactosamine); for UDP-mannose (Ki value is above 9, UDP-galactose 0.1-16 mM, 0-10 mM UDP-mannose); 0.61 mM for UDP (UDP-galactose 0.1-16 mM, UDP 0-2 mM); 1.65 mM for UTP (UDP-galactose 0.1-16 mM, UTP 0-4 mM); 1.93 mM for TDP (UDP-galactose 0.1-16 mM, TDP 0-4 mM)
KM: for UDP-N-acetyl glucosamine (KM value is above 10 in 100 mM cacodylate buffer, pH 7.0 containing 10 mM MnCl2 and 0.2-6 microM purified fusion-beta1,4-GalT7); for UDP-glucuronic acid (KM value is above 4 in 100 mM cacodylate buffer, pH 7.0 containing 10 mM MnCl2 and 0.2-6 microM purified fusion-beta1,4-GalT7); for UDP-N-acetyl galactosamine (KM value is not detected in 100 mM cacodylate buffer, pH 7.0 containing 10 mM MnCl2 and 0.2-6 microM purified fusion-beta1,4-GalT7); for UDP-mannose (KM value is not detected, in 100 mM cacodylate buffer, pH 7.0 containing 10 mM MnCl2 and 0.2-6 microM purified fusion-beta1,4-GalT7); 0.13 mM for UDP-xylose (in 100 mM cacodylate buffer, pH 7.0 containing 10 mM MnCl2 and 0.2-6 microM purified fusion-beta1,4-GalT7); 0.16 mM for 4-methylumbelliferyl-beta-D-xylopyranoside (membrane beta1,4-GalT7 in HeLa cells); 0.23 mM for UDP-galactose (in 100 mM cacodylate buffer, pH 7.0 containing 10 mM MnCl2 and 0.2-6 microM purified fusion-beta1,4-GalT7); 0.27 mM for 4-methylumbelliferyl-beta-D-xylopyranoside (maltose-binding protein-beta1,4-GalT7 fusion protein); 0.28 mM for UDP-glucose (in 100 mM cacodylate buffer, pH 7.0 containing 10 mM MnCl2 and 0.2-6 microM purified fusion-beta1,4-GalT7); 0.31 mM for UDP-galactose (membrane beta1,4-GalT7 in HeLa cells); 0.85 mM for 4-nitrophenyl-beta-D-xylopyranoside (membrane beta1,4-GalT7 in HeLa cells); 1.27 mM for 4-nitrophenyl-beta-D-xylopyranoside (maltose-binding protein-beta1,4-GalT7 fusion protein)
kcat: for UDP-glucuronic acid (kcat value is above 0.2 1/min in 100 mM cacodylate buffer, pH 7.0 containing 10 mM MnCl2 and 0.2-6 microM purified fusion-beta1,4-GalT7); for UDP-N-acetyl glucosamine (kcat value is above 0.2 1/min in 100 mM cacodylate buffer, pH 7.0 containing 10 mM MnCl2 and 0.2-6 microM purified fusion-beta1,4-GalT7); for UDP-mannose (kcat value is not detected, in 100 mM cacodylate buffer, pH 7.0 containing 10 mM MnCl2 and 0.2-6 microM purified fusion-beta1,4-GalT7); for UDP-N-acetyl galactosamine (kcat value not detected in 100 mM cacodylate buffer, pH 7.0 containing 10 mM MnCl2 and 0.2-6 microM purified fusion-beta1,4-GalT7); 3-6 s-1 for UDP-xylose (in 100 mM cacodylate buffer, pH 7.0 containing 10 mM MnCl2 and 0.2-6 microM purified fusion-beta1,4-GalT7); 72 s-1 for UDP-glucose (in 100 mM cacodylate buffer, pH 7.0 containing 10 mM MnCl2 and 0.2-6 microM purified fusion-beta1,4-GalT7); 4080 s-1 for 4-methylumbelliferyl-beta-D-xylopyranoside (recombinant maltose-binding protein-beta1,4-GalT7 fusion protein); 5086 s-1 for UDP-galactose (in 100 mM cacodylate buffer, pH 7.0 containing 10 mM MnCl2 and 0.2-6 microM purified fusion-beta1,4-GalT7); 5460 s-1 for 4-nitrophenyl-beta-D-xylopyranoside (recombinant maltose-binding protein-beta1,4-GalT7 fusion protein)
Specific activity: 0.058 µmol/min/mg (maltose-binding protein-fusion enzyme, supernatant, in 100 mM cacodylate buffer containing 10 mM MnCl2, pH 7.0); 0.97 µmol/min/mg (maltose-binding protein-fusion enzyme, amylose elution, in 100 mM cacodylate buffer containing 10 mM MnCl2, pH 7.0)
Function: physiological function (enzyme is involved in the biosynthesis of the tetrasaccharide linker protein region (glucuronic acid beta1,3galactose beta1,3galactose beta1,4xylose beta1) of proteoglycans, by catalysing the transfer of galactose from the uridine 5-diphosphogalactose to a xylose residue, this reaction is rate-limiting in glycosaminoglycan biosynthesis)
Localisation: Golgi membrane
Molecular weight: 70000 Da (recombinant fusion protein, by SDS-PAGE)
pH optimum: 7 (assay at)
Temperature optimum: 37 °C (assay at)
Cloning: cloning and expression of human membrane beta1,4-GalT7 in HeLa cells, expression of soluble form as a fusion protein with maltose-binding protein in Escherichia coli
Purification: purification of maltose-binding protein-beta1,4-GalT7 fusion protein with an amylose column
Names used: beta1,4-galactosyltransferase 7; beta1,4-GalT

Yan, M.; Xia, C.; Niu, S.; Cheng, C.; Shao, X.; Shen, A. The role of TNF-alpha and its receptors in the production of beta-1,4-galactosyltransferase I mRNA by rat primary type-2 astrocytes (2008), Cell. Mol. Neurobiol., 28, 223-236.
Organisms: Rattus norvegicus
Protein: B4galt1 (P80225)
Function: physiological function (enzyme plays in important role in the synthesis of the backbone structure of adhesion molecules involved in leukocyte-endothelial cell interaction)
Expression: down-regulated (both anti-TNFR1 and anti-TNFR2 antibodies suppressed beta-1,4-GalT I mRNA expression induced by tumor necrosis factor-alpha or lipopolysaccharide); up-regulated (the expression level of beta-1,4-GalT I mRNA in cultured type-2 astrocytes is dose-dependent compared with the control group, it decreases at 0.1 ng/ml tumor necrosis factor-alpha, reaches at a peak at 1 ng/ml and then restores to normal level at 5 ng/ml. The expression in cultured type-2 astrocytes is time-dependent, it increases from 0.5 h, peaks at 4 h, then it decreases gradually to normal level after exposure to 1 ng/ml tumor necrosis factor-alpha. Lipopolysaccharide induces beta-1,4-GalT I mRNA expression in type-2 astrocytes in a time- and dose-dependent manner)
Source tissue: astrocyte (primary type 2)
Names used: beta-1,4-galactosyltransferase I

Yang, H.; Hu, L.; Chen, J.; Zhu, J.; Tao, T.; Zhang, F.; Li, X.; He, X.; Shen, A.; Cheng, C. Lipopolysaccharide induced upregulation of beta-1,4-galactosyltransferase-I in Schwann cell (2009), Inflammation, 32, 279-286.
Organisms: Rattus norvegicus
Natural substrates and products: enzyme transfers galactose to the terminal N-acetylglucosamine of N- and O-linked glycans in a beta-1,4-linkage
Function: physiological function (beta-1,4-GalT-I may play an important role in adhesion and migration of Schwann cells during inflammation, enzyme is a key inflammatory mediator that participates in the initiation and maintenance of inflammatory reaction in diseases, the long beta-1,4-GalT-I isoform, due to the extra 13 amino acids at the amino-termini, is implicated in targeting the protein to cell surface, and acts as a recognition molecule associated with a variety of biological functions, including sperm-egg interactions, morula compaction, embryonic maturation, embryonal carcinoma cell spreading, neurite extension, and mesenchymal cell migration)
Expression: up-regulated (beta-1,4-GalT-I mRNA is significant increased as early as 2 h after lipopolysaccharide stimulation (1 microM/ml), upregulation in a time- and concentration-dependent manner)
Localisation: Golgi apparatus; membrane (of Schwann cells)
Source tissue: Schwann cell
Names used: beta-1,4-galactosyltransferase-I; beta-1,4-GalT-I

Yang, H.; Yan, M.; Cheng, C.; Jiang, J.; Zhang, L.; Liu, J.; Zhou, Z.; Shen, A. Expression of beta-1,4-galactosyltransferase I in rat Schwann cells (2009), J. Cell. Biochem., 108, 75-86.
Organisms: Rattus norvegicus
Natural substrates and products: UDP-galactose + O-beta-D-xylosylprotein -> UDP + 4-beta-D-galactosyl-O-beta-D-xylosylprotein
Inhibitors (-): 1,4-diamino-2,3-dicyano-1,4-bis-(2-aminophenylthio)butadiene (0-10 microM of specific inhibitor U0126 of MAP kinase cascade inhibits beta-1,4-GalT I mRNA production induced by lipopolysaccharide); 4-[4-(4-fluorophenyl)-5-(4-pyridinyl)-1H-imidazol-2-yl] phenol (10-30 microM of specific inhibitor SB202190 of MAP kinase cascade inhibits beta-1,4-GalT I mRNA production induced by lipopolysaccharide); pyrazolanthrone (10-50 microM of specific inhibitor SP600125 of MAP kinase cascade inhibits beta-1,4-GalT I mRNA production induced by lipopolysaccharide)
Function: physiological function (beta-1,4-GalT I might play important roles in Schwann cells during the regeneration and degeneration of the injured sciatic nerve, enzyme plays in important role in Schwann cells in vivo and vitro during pathology, beta-1,4-GalT can catalyze the galactose from UDP-galactose to the terminal N-acetylglucosamine residues on elongating oligosaccharide chains, which are suggested to be involved in various cellular functions including cell-cell and cell-matrix interactions during embryogenesis)
Expression: up-regulated (the beta-1,4-GalT I mRNA reaches peaks at 2 weeks after sciatic nerve crush and 3 days after sciatic nerve transection in a dose-dependent manner, in inflammation, lipopolysaccharide administration affects beta-1,4-GalT I mRNA expression in sciatic nerve in a time- and dose-dependent manner, and beta-1,4-GalT I mRNA is expressed mainly in Schwann cells)
Source tissue: RSC96 cell; Schwann cell; sciatic nerve
Names used: beta-1,4-galactosyltransferase I; beta-1,4-GalT; beta-1,4-GalT I

Niu, S.; Fei, M.; Cheng, C.; Yan, M.; Gao, S.; Chen, M.; Wang, H.; Li, X.; Yu, X.; Qian, J.; Qin, J.; Zhao, J.; Gu, J.; Shen, A. Altered beta-1,4-galactosyltransferase I expression during early inflammation after spinal cord contusion injury (2008), J. Chem. Neuroanat., 35, 245-256.
Organisms: Rattus norvegicus
Protein: Sprague-Dawley rat
Natural substrates and products: UDP-galactose + O-beta-D-xylosylprotein -> UDP + 4-beta-D-galactosyl-O-beta-D-xylosylprotein
Function: physiological function (beta-1,4-galactosyltransferase I is a key inflammatory mediator that plays a critical role in the initiation and maintenance of inflammatory reaction in diseases, beta-1,4-GalT-I is associated with E-selectin during the pathological process of secondary response after Spinal cord injury)
Expression: up-regulated (in injured spinal cords, enzyme is significantly increased after 8 h, beta-1,4-GalT-I mRNA reaches the peak at 1 day after spinal cord contusion, then gradually reduced from day 5 to day 7, recovers to the baseline level at 14 day)
Localisation: Golgi apparatus
Source tissue: astrocyte (in the lesion site after spinal cord injury); inflammatory cell; macrophage (in the lesion site after spinal cord injury); microglia (OX-42-positive microglia in the lesion site after spinal cord injury); neutrophil (in the lesion site after spinal cord injury); oligodendrocyte (in the lesion site after spinal cord injury); spinal cord (in the lesion site after spinal cord injury)
Names used: beta-1,4-galactosyltransferase I; beta-1,4-GalT-I